2,2-bis(4-hydroxyphenyl)-1,1,1-trichloroethane
Chrysemys picta, Comparative Toxicogenomics Database, MeSH C404910

Interactions in context:
- 2,2-bis(4-hydroxyphenyl)-1,1,1-trichloroethane inhibits the reaction [[6-fluorotestosterone co-treated with Norgestrel] binds to and results in increased activity of AR protein] (PMID 33049310)
